CNTNAP1: pathway-derived functional interactions
Reactome functional interaction network. Organism: Homo sapiens.

CNTNAP1 is functionally linked, without direction, to [same complex, shared input] NFASC.
CNTNAP1 is functionally linked, without direction, to [same complex] CNTN1.